Relations of Homo sapiens harman in Recon X, through Pathway Commons
Pathway Commons derived these pairs by rule from the database's reactions. Any PMIDs belong to those reactions, and may not test the pair.

harman is produced from S-adenosyl-L-methionine [PMID 1528988]; beta-carboline [PMID 1528988].